Possible Homo sapiens genes, matched automatically to the figure's text: BRD4, CDK6, CDK4, GNB1L
Possible Mus musculus genes, matched automatically to the figure's text: Brd4, ac, Cdk6, Cdk4, Gnb1l

Caption: RB binds to the BD1 of BRD4 and impedes BRD4 targeting of chromatin. However, RB loss or phosphorylation by CDKs such as CDK4/6 augments BRD4 occupancy on chromatin at genomic loci such as genes in the GPCR-cAMP signaling pathway, thereby leading to aberrant activation of CREB and BET inhibitor resistance. The resistance can be overcome by co-targeting of CREB, representing a vulnerability for BET inhibitors in RB-deficient cancer cells.
Paper: Retinoblastoma protein as an intrinsic BRD4 inhibitor modulates small molecule BET inhibitor sensitivity in cancer. Donglin Ding, et al. Nat Commun. 2022;13:6311. PMC9588789, F7
Pathway figure: Schema depicting the BET inhibitor resistance in PCa cells due to RB loss and hyperphosphorylation
